Hypolipidemic Agents
Homo sapiens, Comparative Toxicogenomics Database, MeSH D000960

Hypolipidemic Agents results in decreased expression of protein:
- APOE (PMID 19603250)
